C1a-C1b:*-P1b:C5a-C5a
KEGG reaction class RC02147 (atom-type changes at the reaction centre, the different atoms and the matched atoms)

Substrate-product pairs
* Pyruvate / 3-Phosphonopyruvate

Reactions
* 3-Phosphonopyruvate + H2O <=> Pyruvate + Orthophosphate (R08200)

Pathways
* Phosphonate and phosphinate metabolism (rn00440)
* Metabolic pathways (rn01100)

Orthologs
* phosphonopyruvate hydrolase [EC:3.11.1.3] (K19669)
